MNXR162094: Phospholipase D (22:6(4Z,7Z,10Z,13Z,16Z,19Z)/22:6(4Z,7Z,10Z,13Z,16Z,19Z)) (phosphatidylcholine)

Reaction: 1-4,7,10,13,16,19-docosahexaenoyl-2-4,7,10,13,16,19-docosahexaenoyl-sn-glycerol-3-phosphate + choline = Phosphatidylcholine(22:6(4Z,7Z,10Z,13Z,16Z,19Z)/22:6(4Z,7Z,10Z,13Z,16Z,19Z)) + H2O
Not balanced or not checked.

The same reaction in each source database:
- BiGG PLDPC_DHA_DHA_c (Phospholipase D (22:6(4Z,7Z,10Z,13Z,16Z,19Z)/22:6(4Z,7Z,10Z,13Z,16Z,19Z)) (phosphatidylcholine)): Choline C5H14NO + H+ + 1-4,7,10,13,16,19-docosahexaenoyl-2-4,7,10,13,16,19-docosahexaenoyl-sn-glycerol-3-phosphate = H2O H2O + Phosphatidylcholine(22:6(4Z,7Z,10Z,13Z,16Z,19Z)/22:6(4Z,7Z,10Z,13Z,16Z,19Z))
